IscR regulon
Nitrosospira multiformis ATCC 25196, RegPrecise 3

Biological process: Iron-sulfur cluster biogenesis
Effector: Iron-sulfur cluster redox state
Regulator family: Rrf2
Regulator locus tag: Nmul_A0674, Nmul_A0694
Regulog: IscR - Various betaproteobacteria
Regulator type: Transcription factor
Regulation mode: activator (repressor)
Size: 10 genes in 2 operons
Method: comparative genomics reconstruction; positions are relative to the first gene's start codon

Regulated operons:
Operon iscR-iscA-sufB-sufC-sufD-sufS-sufE2-sufE3
  Sites: ATAGTTGACTAAATCAATCAGGTAT at -131 (score 6.5); ATAGTTGACTAAATCAGTCATCTAT at -103 (score 6.1)
  iscR (Nmul_A0694): Iron-sulfur cluster regulator IscR
  iscA (Nmul_A0695): Iron binding protein IscA for iron-sulfur cluster assembly
  sufB (Nmul_A0696): Iron-sulfur cluster assembly protein SufB
  sufC (Nmul_A0697): Iron-sulfur cluster assembly ATPase protein SufC
  sufD (Nmul_A0698): Iron-sulfur cluster assembly protein SufD
  sufS (Nmul_A0699): Cysteine desulfurase (EC 2.8.1.7), SufS subfamily
  sufE2 (Nmul_A0700): Sulfur acceptor protein SufE for iron-sulfur cluster assembly
  sufE3 (Nmul_A0701): Sulfur acceptor protein SufE for iron-sulfur cluster assembly
Operon iscR-iscS1
  Site: ATACTTGATCAATGTTGTCGGGTAT at -225 (score 5.8)
  iscR (Nmul_A0674): Iron-sulfur cluster regulator IscR
  iscS1 (Nmul_A0675): Cysteine desulfurase (EC 2.8.1.7), IscS subfamily
